Relations of Homo sapiens OCLN in PhosphoSitePlus, through Pathway Commons

OCLN has its phosphorylation controlled by CAMK2B [PMID 27185880]; CAMK2D [PMID 27185880]; CAMK2G [PMID 27185880]; CSNK2A1 [PMID 18318008, 19114660, 20166139, 21536752, 21545357, 21983960 and 5 more]; GRK6 [PMID 27185880]; GRK7 [PMID 27185880]; PLK3 [PMID 27185880]; PRKCB [PMID 19125584, 19478092, 21757728, 22438576, 27423695, 31073629 and 1 more]; PRKCE [PMID 19114660, 21536752, 21545357, 21983960, 22617229, 23758859 and 1 more]; PRKCZ [PMID 19114660, 21536752, 21545357, 21983960, 22617229, 23758859 and 1 more]; SRC [PMID 18180459, 19017651, 20007894, 21983960].
OCLN has its state changed by PRKCE [PMID 11054866, 16793902, 19114660, 21536752, 21545357, 21983960 and 3 more].